Pathway: (S)-allantoin degradation
Organism: Salmonella gallinarum (strain 287/91 / NCTC 13346)

Class: Nitrogen metabolism

Member: Ureidoglycolate lyase, gene allA (SG0527), UniProt B5R639, EC 4.3.2.3
  (S)-ureidoglycolate = urea + glyoxylate [RHEA:11304]
  Cofactors: Ni(2+)
  Function: Catalyzes the catabolism of the allantoin degradation intermediate (S)-ureidoglycolate, generating urea and glyoxylate. Involved in the utilization of allantoin as nitrogen source.
  Evidence for the pathway: by sequence model

Sub-pathway: allantoate from (S)-allantoin
Step 1 of 1: Allantoinase, gene allB (SG0535), UniProt B5R646, EC 3.5.2.5
  (S)-allantoin + H2O = allantoate + H(+) [RHEA:17029]
  Cofactors: Zn(2+)
  Evidence for the pathway: by sequence model
